An enzyme

Reaction:
  Releases a C-terminal residue, which may be hydrophobic or positively charged

Name of this enzyme: carboxypeptidase T
EC 3.4.17.18
Class: Hydrolases > Acting on peptide bonds (peptidases) > Metallocarboxypeptidases
Also called: CPT (ambiguous)

Comment:
  Known from Thermoactinomyces vulgaris. In peptidase family M14 (carboxypeptidase A family)

Orthologs:
  carboxypeptidase T (cpt, K05996)

History:
  EC 3.4.17.18 created 1993

References:
  Osterman AL et al. [Carboxypeptidase T--intracellular carboxypeptidase of Thermoactinomycetes--a distant analog of animal carboxypeptidase] Biokhimiia 49:292-301 (1984) PMID:6424730
  Smulevitch SV et al. Molecular cloning and primary structure of Thermoactinomyces vulgaris carboxypeptidase T. A metalloenzyme endowed with dual substrate specificity. FEBS Lett 291:75-8 (1991) PMID:1936254
  Teplyakov A et al. Crystal structure of carboxypeptidase T from Thermoactinomyces vulgaris. Eur J Biochem 208:281-8 (1992) PMID:1521526
